NR4A2 induces a Warburg-like metabolic reprogramming in the mouse heart
Nuclear Receptor Subfamily 4 Group A Member 2 (NR4A2) Induces a Warburg-like Effect and Promotes Phospholipids Synthesis in the Mouse Heart. Sadia Ashraf, et al. Physiol Genomics. 2026 Apr 01;58(4). PMC13078181, F4

Integrative schematic depicting the interconnection between enzymes and metabolic intermediates from the glycolysis pathway, the TCA cycle, and the glutamine-dependent reductive carboxylation pathway. Relative amounts of metabolic intermediates were determined in the ventricle of Nr4a2-icTg mice and Cre control littermates at 3, 6 and 12 days after tamoxifen injection. Mean ± SEM of n = 10 mice per group per timepoint (5 males/5 females). Data analyzed by two-way ANOVA contrasts. *p < 0.05. Relative expression levels of the genes encoding enzymes of interest are presented in the form of heatmaps for the ventricle of Nr4a2-icTg mice after 3, 6 and 12 days of NR4A2 induction. Tamoxifen-injected Cre control mice (C) were used to establish basal gene expression levels. Mean of n = 4 mice per group per timepoint (2 males/2 females). Absolute quantification and statistical differences for all genes are presented in Supplemental Figure S6

Candidate Homo sapiens genes, from OCR of the figure and alias matching: FH, LDHA, MPC1, MPC2, C3, CS, MDH2, ACLY, SDHA, SDHB, SDHC, SDHD, ACO2, OGDH, ACO1, IDH1, GOT1, GLS, IDH2, IDH3A, IDH3G
Candidate Mus musculus genes, from OCR of the figure and alias matching: fh, Ldha, Mpc1, Mpc2, C3, Cs, Mdh2, Acly, Sdha, Sdhb, Sdhc, Sdhd, Aco2, Ogdh, Aco1, Idh1, Got1, Gls, Idh2, Idh3a, Idh3g
